ethylene dimethacrylate
Homo sapiens, Comparative Toxicogenomics Database, MeSH C004919

Ethylene dimethacrylate results in increased expression of mRNA:
- ATF3, GCLM (PMID 27965148)
- HMOX1 (PMID 26244607)

Ethylene dimethacrylate results in increased expression of:
- GPX4, SOD2 (PMID 29107684)

Ethylene dimethacrylate results in increased activity of promoter:
- AKR1C2 (PMID 21195160)

Ethylene dimethacrylate results in increased expression of protein:
- CD86 (PMID 19665512)

Ethylene dimethacrylate results in decreased expression of protein:
- CXCL14 (PMID 31734321)

Interactions in context:
- BACH1 mRNA promotes the reaction [ethylene dimethacrylate results in increased expression of HMOX1 mRNA] (PMID 26244607)
- NFE2L2 mRNA promotes the reaction [ethylene dimethacrylate results in increased expression of HMOX1 mRNA] (PMID 26244607)

Effects on cell and tissue processes:
- ethylene dimethacrylate results in increased apoptotic process, in Gingiva, Fibroblasts (PMID 29107684)
- ethylene dimethacrylate results in decreased cell growth, in Gingiva, Fibroblasts (PMID 29107684)
- ethylene dimethacrylate results in increased cellular response to DNA damage stimulus, in Gingiva, Fibroblasts (PMID 29107684)
- ethylene dimethacrylate results in increased keratinocyte activation, in Keratinocytes, Cell Line (PMID 26796489)
- ethylene dimethacrylate results in increased negative regulation of mitotic cell cycle, in Gingiva, Fibroblasts (PMID 29107684)
- ethylene dimethacrylate results in increased positive regulation of transcription from RNA polymerase II promoter in response to oxidative stress, in Keratinocytes, Cell Line (PMID 26796489, 32335162)
- ethylene dimethacrylate results in increased reactive oxygen species biosynthetic process, in Gingiva, Fibroblasts (PMID 29107684)
